Organism: Salmonella typhi

Sub-pathway: sn-glycerol 3-phosphate from glycerol
Step 1 of 1: Glycerol kinase, gene glpK (STY3784), UniProt Q8Z2Y6, EC 2.7.1.30
  glycerol + ATP = sn-glycerol 3-phosphate + ADP + H(+) [RHEA:21644]
  Regulation: Activity of this regulatory enzyme is affected by several metabolites. Allosterically and non-competitively inhibited by fructose 1,6-bisphosphate (FBP) and unphosphorylated phosphocarrier protein EIIA-Glc (III-Glc), an integral component of the bacterial phosphotransferase (PTS) system.
  Evidence for the pathway: by sequence model

Sub-pathway: glycerone phosphate from sn-glycerol 3-phosphate (anaerobic route)
Step 1 of 1: Anaerobic glycerol-3-phosphate dehydrogenase subunit B, gene glpB (STY2514), UniProt Q8Z553, EC 1.1.5.3
  a quinone + sn-glycerol 3-phosphate = dihydroxyacetone phosphate + a quinol [RHEA:18977]
  Cofactors: FMN
  Location: Cell inner membrane; Peripheral membrane protein
  Evidence for the pathway: by sequence model

Pathway: glycerol degradation via glycerol kinase pathway (polyol metabolism) in Salmonella typhi.
